dns (ZFIN:ZDB-GENE-070117-2020)
GO-CAM causal activity model. Organism: Danio rerio.

Annotated activities:
- ZDB-GENE-070117-2020 acts causally upstream of or within prechordal plate formation [PMID 9007236]